Possible Homo sapiens genes, matched automatically to the figure's text: NODAL, GSC, WNT5A

Caption: Animal oral and veg1 ectodermal GRN for sea urchin embryogenesis. Linkages identified in this study are incorporated into the current GRN model. Eight genes (except vegfr) were included in the network. The figure was created using the Biotapestry program. The not gene plays an essential role in replaying nodal signaling pathway and patterning of ectodermal gene expression. Not can function both as an activator and repressor. It drives the expression of the nk1 and gsc in the veg1 and animal ectoderm, restricting target genes in the oral ectoderm. On the other hand, not represses the wnt5 and vegf3 genes, clearing their expression from the oral territory. nodal and not inputs to downstream genes can be synergistic, as both are required form the positive regulation of gsc expression. Additionally, the Nodal signaling pathway (through Smad) and not function antagonistically in regulating not and vegf3 expression.
Paper: Direct and indirect control of oral ectoderm regulatory gene expression by Nodal signaling in the sea urchin embryo. Enhu Li, et al. Dev Biol. ;369(2):377-385. PMC3423475, F9
Pathway figure: Animal oral and veg1 ectodermal GRN for sea urchin embryogenesis
